Kainic Acid Models of Temporal Lobe Epilepsy
The Kainic Acid Models of Temporal Lobe Epilepsy. Evgeniia Rusina, et al. eNeuro. 2021 Mar-Apr;8(2):ENEURO.0337-20.2021. PMC8174050, F1

The complex mechanism of KA-induced neuronal damage includes a sequence of events and its outcome varies depending on the administration route. A, The intraperitoneal route of KA administration is realized through an injection of the drug into the peritoneal cavity (1). The molecules then get absorbed by blood vessels (2) and travel to the brain, where they pass the blood-brain barrier via passive diffusion (3). B, The intracerebral administration can be performed in various zones but the most common are intraventricular (1) and intrahippocampal (2). In case of intraventricular injection, the drug molecules diffuse directly into the cells surrounding the ventricle wall and another part is taken by the blood vessels to be distributed throughout the entire brain. Intrahippocampal administration, on the contrary, provides a more localised damage, as KA molecules activate KA receptors in the hippocampus at the site of injection. C, The intranasal route starts with the injection of KA in the nasal cavity (1), where the molecules are absorbed by receptors of the olfactory epithelium (2), from where they travel through the olfactory pathway to the hippocampus and other areas of the brain (3). D, KA, once having reached the brain tissue, initiates a cascade of events First, it binds to the KARs, causing membrane depolarization and cell firing (1). Excessive firing can lead to osmotic imbalance and, eventually, rupture of the postsynaptic membrane (2). At the same time, influx of calcium into the cell results in multiple enzymes activation, such as phospholipase, endonucleases and proteases, all of which damage various cell structures (3). Additional effect of an increased intracellular Ca2+ concentration is mitochondrial disfunction, and excessive production of reactive oxygen species (4). All these mechanisms potentiate each other and terminate in apoptosis (5). BBB — blood-brain barrier, ER — endoplasmatic reticulum, HC — hippocampus, KAR — kainic acid receptor, OB — olfactory bulb, ORs — olfactory receptors, ROS — reactive oxygen species.
